zinc finger and BTB domain-containing protein 5
KEGG ortholog K10492
Symbol: ZBTB5

## Functional classification
  KEGG Orthology (KO) > Brite Hierarchies > Protein families: genetic information processing > Transcription factors
  KEGG Orthology (KO) > Brite Hierarchies > Protein families: genetic information processing > Ubiquitin system
  Transcription factors > Eukaryotic type > Zinc finger > Cys2His2 BTB-ZF factors
  Ubiquitin system > Ubiquitin ligases (E3) > Multi subunit type E3 > Cul3 complex > Adoptor and target recognizing subunit (BTB)

## Genes in model organisms
  Homo sapiens (human): ZBTB5
  Mus musculus (house mouse): Zbtb5
  Rattus norvegicus (rat): Zbtb5
  Danio rerio (zebrafish): zbtb5

## References
  Koh DI et al. A novel POK family transcription factor, ZBTB5, represses transcription of p21CIP1 gene. J Biol Chem 284:19856-66 (2009) doi:10.1074/jbc.M109.025817
